Liquiritigenin (cpd06654) in ModelSEED biochemistry

formula C15H12O4, charge 0, mass 256.0; SMILES O=C1C[C@@H](c2ccc(O)cc2)Oc2cc(O)ccc21; InChIKey FURUXTVZLHCCNA-AWEZNQCLSA-N

Synonyms: (-)-liquiritigenin; (2S)-4',7-dihydroxyflavanone; (2S)-liquiritigenin; (2S)-7-Hydroxy-2-(4-hydroxyphenyl)-2,3-dihydro-4H-1-benzopyran-4-one; (2S)-7-hydroxy-2-(4-hydroxyphenyl)-2,3-dihydro-4H-chromen-4-one; 4',7-Dihydroxyflavanone; 4',7-dihydroxyflavanone; 7,4'-Dihydroxyflavanone

KEGG C09762; MetaCyc CPD-3061; ChEBI 28777

Formed in:
- Isoliquiritigenin => Liquiritigenin (rxn04411, EC 5.5.1.6)
- Liquiritigenin [inside] <=> Liquiritigenin [outside] (rxn32518)
Consumed in:
- Liquiritigenin => 3 H+ + Daidzein (rxn04409)
- Liquiritigenin => Genistein (rxn04410)
- NADPH + O2 + Liquiritigenin => H2O + NADP + Licodione (rxn04977, EC 1.14.13.87)
- NADPH + O2 + H+ + Liquiritigenin => H2O + NADP + 6,7,4'-Trihydroxyflavanone (rxn07525, EC 1.14.13.-)
- Liquiritigenin => 3 H+ + 7,4'-Dihydroxyflavone (rxn07526)
- NADPH + O2 + H+ + Liquiritigenin => H2O + NADP + 2,7,4'-Trihydroxyisoflavanone (rxn07591, EC 1.14.13.136, 1.14.13.86)
- O2 + 2-Oxoglutarate + Liquiritigenin => CO2 + Succinate + Garbanzol (rxn07786, EC 1.14.11.9)
- NADPH + O2 + H+ + Liquiritigenin => H2O + NADP + Butin (rxn07792, EC 1.14.13.21)
- O2 + Liquiritigenin + NADH-P-OR-NOP <=> H2O + Licodione + NAD-P-OR-NOP (rxn17101, EC 1.14.13.87)
- NADH + O2 + Liquiritigenin => H2O + NAD + Licodione (rxn35622, EC 1.14.13.87)
- O2 + Liquiritigenin + Reduced flavin <=> H2O + H+ + Flavin + 6,7,4'-Trihydroxyflavanone (rxn40621)
- O2 + Liquiritigenin + Reduced flavin <=> H2O + H+ + Flavin + 2-hydroxyliquiritigenin (rxn40910)
- O2 + Liquiritigenin + Reduced flavin <=> H2O + H+ + 2,7,4'-Trihydroxyisoflavanone + Flavin (rxn44918)
- O2 + Liquiritigenin + Reduced flavin <=> H2O + 2 H+ + Licodione + Flavin (rxn46925, EC 1.14.14.140)
- O2 + Liquiritigenin + reduced [NADPH--hemoprotein reductase] <=> H2O + 2 H+ + Licodione + oxidized [NADPH--hemoprotein reductase] (rxn49006)
- O2 + Liquiritigenin + reduced [NADPH--hemoprotein reductase] <=> H2O + H+ + 2,7,4'-Trihydroxyisoflavanone + oxidized [NADPH--hemoprotein reductase] (rxn50024)